Target: TRBJ1-5
Organism: Homo sapiens
Identifier: A0A0J9YXM7
Protein name: T cell receptor beta joining 1-5

Regulation collected from pathway and interaction resources:
1. FOXP3 (Forkhead box protein P3) regulates transcription of TRBJ1-5 [HTRIdb; PMID 20554955]

Intercellular roles and location: plasma membrane, receptor